heterotrimeric G-proteins/C (heterotrimeric G-proteins/C (alpha-(beta-gamma)))
Signalling relations curated in SPIKE. Organism: Homo sapiens.

- Complex with members: G beta gamma/C , G-alpha proteins
- Downstream: heterotrimeric G-proteins/C activates (+) DVL by physical interaction. Drosophila [Egger-Adam 2010, PMID 19705439]
- Downstream: heterotrimeric G-proteins/C inhibits (-) AXIN1/2 by physical interaction. Drosophila [Egger-Adam 2010, PMID 19705439]